Text mining of the figure suggests these Homo sapiens genes: BMAL1, XPA, ATM, PER1, PER2, ATF4, CLOCK, XBP1, ATF6, FIS1, ULK1, NAMPT, CRY1

Caption: Circadian oscillations in intracellular organelle’s structure and function. Intracellular organelles play critical cellular functions. Recently, their structure and function have been shown to be time-of-day dependent. In the nucleus (blue), the NE protein Man1 binds to Bmal1 promoter, and disruption of NE proteins affects CLOCK oscillations. DNA damage responses (NER and double-strand breaks [DSBs]) also show circadian rhythms because of the circadian oscillations in the level of xeroderma pigmentosum A (XPA) and the interaction of ataxia telangiectasia mutated (ATM) with PER1. In the mitochondria (green), mitochondria biogenesis is circadian owing to the reciprocal interaction between Pgc1α and Bmal1. Furthermore, Bmal1 controls the expression of Fis1, which plays a major role in mitochondrial dynamics (fission and fusion). Oxidative and hypoxia stress responses have a circadian component. Reciprocally, hypoxia affects the clock via hypoxia-inducible factor 1α (HIF1α)–mediated transcriptional control of Per1. The circadian clock is required for oscillation of mitochondrial metabolic activity, in particular FAO. CLOCK/BMAL1 entrains cyclical mitochondrial function and gene expression. Furthermore, they control the expression of nicotinamide phosphoribosyltransferase (Nampt), which drives a circadian rhythm in the level of NAD+. Sirt3 activity depends on the level of the cofactor NAD+. Because they are targets of Sirt3, the activity of the FAO enzymes long-chain acyl coenzyme A dehydrogenase (LCAD) and electron-transferring flavoprotein (ETF) oscillates. Additional mechanisms likely contribute as well. In the lysosomes (purple), upon nutrient deprivation, the kinase AMPK activates the ULK1 complex, which induces autophagy to recycle cellular energy. AMPK also controls the circadian clock by phosphorylating CRY1. The clock also drives rhythmic expression of CCAAT enhancer–binding protein β (C/EBPβ), a master regulator of transcriptional activation of autophagy. In the ER (red), the expression of components of the secretory pathway is circadian. In hepatocytes, this happens in sync with feeding, when liver exocrine and endocrine functions are at a maximum. The activity of ER-resident PRX, which is essential for protein folding and maintaining the redox state in the ER, also is circadian. The strength of UPR activation in the ER is time-of-day dependent. Clock-mediated transcription of ATF4 and the circadian oscillation in Xbp1 pre-mRNA splicing are contributing mechanisms. Reciprocally, the UPR modulates the clock via feedback from IRE1-mediated splicing of Per1 mRNA and ATF4-driven transcription of Per2.
Paper: The circadian coordination of cell biology. Amandine Chaix, et al. J Cell Biol. 2016 Oct 10;215(1):15-25. PMC5057284, Figure 3
Pathway figure: Circadian oscillations in intracellular organelle’s structure and function
